Ciprofloxacin
Rattus norvegicus, Comparative Toxicogenomics Database, MeSH D002939

Ciprofloxacin results in increased activity of protein:
- Casp3, Casp9, Got1, Gpt (PMID 30273099)
- Mmp2, Mmp9 (PMID 21058936)

Ciprofloxacin results in increased expression of mRNA:
- Ccnb1, Cdk1 (PMID 18512786)
- Mmp2, Mmp9 (PMID 21058936)
- Tgfb1 (PMID 18337667)

Ciprofloxacin results in increased expression of protein:
- Ccnb1, Cdk1, Chek1, Plk1 (PMID 18512786)

Ciprofloxacin results in decreased activity of protein:
- Cat (PMID 25902267)
- Dhodh (PMID 9776318)
- Pgd (PMID 15558954)

Ciprofloxacin results in decreased expression of mRNA:
- Cyp2c11, Cyp3a23-3a1 (PMID 12621481)

Ciprofloxacin results in increased secretion of protein:
- Cycs (PMID 30273099)

Interactions in context:
- Quercetin inhibits the reaction [Ciprofloxacin results in decreased activity of CAT protein] (PMID 25929518)
- Ciprofloxacin inhibits the reaction [DHODH protein results in increased oxidation of 4,5-dihydroorotic acid] (PMID 9776318)
- [Ciprofloxacin co-treated with Cyclosporine] results in increased expression of IFNG mRNA (PMID 18337667)
- Ciprofloxacin inhibits the reaction [Irinotecan promotes the reaction [Mitogens results in increased expression of IFNG protein]] (PMID 19401694)
- Ciprofloxacin inhibits the reaction [Irinotecan inhibits the reaction [Mitogens results in increased expression of IL10 protein]] (PMID 19401694)
- Ciprofloxacin inhibits the reaction [Irinotecan inhibits the reaction [Lipopolysaccharides results in increased expression of IL1B protein]] (PMID 19401694)
- Ciprofloxacin inhibits the reaction [Irinotecan promotes the reaction [Mitogens results in increased expression of IL2 protein]] (PMID 19401694)
- Ciprofloxacin inhibits the reaction [Irinotecan inhibits the reaction [Mitogens results in increased expression of IL6 protein]] (PMID 19401694)
- Ciprofloxacin inhibits the reaction [Irinotecan promotes the reaction [Mitogens results in increased expression of IL6 protein]] (PMID 19401694)
- Ciprofloxacin inhibits the reaction [Trinitrobenzenesulfonic Acid results in increased activity of MPO protein] (PMID 24101390)
- [Ciprofloxacin co-treated with Cyclosporine] results in decreased expression of TGFB1 mRNA (PMID 18337667)
- [Ciprofloxacin co-treated with Cyclosporine] results in decreased expression of TNF mRNA (PMID 18337667)
- Ciprofloxacin inhibits the reaction [Irinotecan promotes the reaction [Mitogens results in increased expression of TNF protein]] (PMID 19401694)
- [Irinotecan co-treated with Ciprofloxacin] promotes the reaction [Lipopolysaccharides results in increased expression of TNF protein] (PMID 19401694)

Effects on cell and tissue processes:
- Ciprofloxacin results in decreased antioxidant activity, in Brain (PMID 25902267)
- [Ciprofloxacin results in decreased antioxidant activity] which results in decreased abundance of Glutathione, in Brain (PMID 25902267)
- [Ciprofloxacin results in decreased antioxidant activity] which results in increased abundance of Malondialdehyde, in Brain (PMID 25902267)
- Ciprofloxacin results in decreased cell population proliferation, in Tendons, Cells, Cultured (PMID 18512786)
- Ciprofloxacin results in decreased gamma-aminobutyric acid biosynthetic process, in Brain (PMID 25902267)
- Ciprofloxacin inhibits the reaction [Trinitrobenzenesulfonic Acid results in decreased glutathione biosynthetic process], in Ileum (PMID 24101390)
- Ciprofloxacin inhibits the reaction [Trinitrobenzenesulfonic Acid results in decreased glutathione biosynthetic process], in Colon (PMID 24101390)
- Ciprofloxacin affects glutathione metabolic process, in Kidney (PMID 25929518)
- [Ciprofloxacin affects glutathione metabolic process] which results in decreased abundance of Glutathione, in Kidney (PMID 25929518)
- Quercetin inhibits the reaction [[Ciprofloxacin affects glutathione metabolic process] which results in decreased abundance of Glutathione], in Kidney (PMID 25929518)
- Ciprofloxacin results in increased lipid oxidation, in Kidney (PMID 25929518)
- [Ciprofloxacin results in increased lipid oxidation] which results in increased abundance of Malondialdehyde, in Kidney (PMID 25929518)
- Quercetin inhibits the reaction [[Ciprofloxacin results in increased lipid oxidation] which results in increased abundance of Malondialdehyde], in Kidney (PMID 25929518)
- Ciprofloxacin results in increased membrane lipid catabolic process, in Liver, Mitochondria (PMID 30273099)
- Ciprofloxacin affects mitochondrial permeability transition pore complex, in Liver, Mitochondria (PMID 30273099)
- Ciprofloxacin results in decreased mitotic cell cycle, in Tendons, Cells, Cultured (PMID 18512786)
- Ciprofloxacin results in increased necrotic cell death, in Kidney (PMID 25929518)
- Quercetin inhibits the reaction [Ciprofloxacin results in increased necrotic cell death], in Kidney (PMID 25929518)
- Ciprofloxacin results in increased negative regulation of gamma-aminobutyric acid secretion, in Brain (PMID 25902267)
- Ciprofloxacin results in increased negative regulation of serotonin biosynthetic process, in Brain (PMID 25902267)
- Ciprofloxacin results in increased negative regulation of serotonin secretion, in Brain (PMID 25902267)
- Ciprofloxacin results in increased negative regulation of serotonin uptake, in Brain (PMID 25902267)
- Ciprofloxacin inhibits the reaction [Trinitrobenzenesulfonic Acid results in increased neutrophil migration], in Colon (PMID 24101390)
- Ciprofloxacin inhibits the reaction [Trinitrobenzenesulfonic Acid results in increased neutrophil migration], in Ileum (PMID 24101390)
- Ciprofloxacin inhibits the reaction [Irinotecan inhibits the reaction [Lipopolysaccharides results in increased positive regulation of cytokine production involved in inflammatory response]], in Spleen, Leukocytes (PMID 19401694)
- Ciprofloxacin inhibits the reaction [Irinotecan inhibits the reaction [Mitogens results in increased positive regulation of cytokine production involved in inflammatory response]], in Spleen, Leukocytes (PMID 19401694)
- Ciprofloxacin inhibits the reaction [Irinotecan promotes the reaction [Mitogens results in increased positive regulation of cytokine production involved in inflammatory response]], in Mesentery, Lymph Nodes, Leukocytes (PMID 19401694)
- Ciprofloxacin inhibits the reaction [Irinotecan inhibits the reaction [Mitogens results in increased positive regulation of leukocyte proliferation]], in Spleen, Leukocytes (PMID 19401694)
- Ciprofloxacin inhibits the reaction [Irinotecan promotes the reaction [Mitogens results in increased positive regulation of leukocyte proliferation]], in Mesentery, Lymph Nodes, Leukocytes (PMID 19401694)
- Ciprofloxacin inhibits the reaction [Irinotecan results in increased positive regulation of leukocyte proliferation], in Mesentery, Lymph Nodes, Leukocytes (PMID 19401694)
- Ciprofloxacin inhibits the reaction [Irinotecan results in increased positive regulation of leukocyte proliferation], in Spleen, Leukocytes (PMID 19401694)
- Ciprofloxacin results in decreased positive regulation of leukocyte proliferation, in Mesentery, Lymph Nodes, Leukocytes (PMID 19401694)
- Ciprofloxacin results in increased positive regulation of mast cell activation, in Peritoneum, Mast Cells, Cells, Cultured (PMID 31993675)
- [Ciprofloxacin results in increased positive regulation of mast cell activation] which results in increased secretion of Histamine, in Peritoneum, Mast Cells, Cells, Cultured (PMID 31993675)
- Ciprofloxacin results in increased positive regulation of mitochondrial membrane permeability, in Liver, Mitochondria (PMID 30273099)
- Ciprofloxacin results in increased positive regulation of reactive oxygen species biosynthetic process, in Brain (PMID 25902267)
- Ciprofloxacin inhibits the reaction [Aflatoxin B1 promotes the reaction [fumonisin B1 results in increased reactive oxygen species biosynthetic process]], in Liver, Cell Line, Transformed (PMID 28181396)
- Ciprofloxacin inhibits the reaction [Aflatoxin B1 results in increased reactive oxygen species biosynthetic process], in Liver, Cell Line, Transformed (PMID 28181396)
- Ciprofloxacin inhibits the reaction [fumonisin B1 promotes the reaction [Aflatoxin B1 results in increased reactive oxygen species biosynthetic process]], in Liver, Cell Line, Transformed (PMID 28181396)
- Ciprofloxacin inhibits the reaction [Trinitrobenzenesulfonic Acid results in increased superoxide anion generation], in Ileum (PMID 24101390)
- Ciprofloxacin inhibits the reaction [Trinitrobenzenesulfonic Acid results in increased superoxide anion generation], in Colon (PMID 24101390)
- Ciprofloxacin results in decreased superoxide dismutase activity, in Kidney (PMID 25929518)
- Quercetin inhibits the reaction [Ciprofloxacin results in decreased superoxide dismutase activity], in Kidney (PMID 25929518)
